Curated chemical-gene interactions, Comparative Toxicogenomics Database (part 16 of 18)
Organism: Homo sapiens

- Quercetin promotes the reaction [the compound results in increased positive regulation of cell death], in Prostate, Cell Line, Tumor (PMID 25411067)
- Quercetin promotes the reaction [the compound results in increased positive regulation of cell death], in HeLa Cells (PMID 25411067)
- Quercetin promotes the reaction [the compound results in increased positive regulation of cell death], in MCF-7 Cells (PMID 25411067)
- Quercetin promotes the reaction [the compound results in increased positive regulation of cell death], in Hep G2 Cells (PMID 25411067)
- rapanone inhibits the reaction [the compound results in increased positive regulation of cell death], in Melanocytes, Cell Line, Tumor (PMID 32169436)
- Resveratrol promotes the reaction [the compound affects positive regulation of cell death], in MCF-7 Cells (PMID 24064738)
- Resveratrol promotes the reaction [the compound results in increased positive regulation of cell death], in Mammary Glands, Human, Cell Line, Tumor (PMID 26969377)
- SHH protein alternative form inhibits the reaction [the compound results in increased positive regulation of cell death], in Precursor Cells, B-Lymphoid, Cell Line, Tumor (PMID 21625222)
- [the compound co-treated with Resveratrol] results in decreased positive regulation of cell migration, in Mammary Glands, Human, Cell Line, Tumor (PMID 26969377)
- the compound results in decreased positive regulation of cell migration, in Mammary Glands, Human, Cell Line, Tumor (PMID 26969377)
- 4'-methoxy-1-naphthylfenoterol promotes the reaction [the compound results in decreased positive regulation of cell population proliferation], in Mammary Glands, Human, Cell Line, Tumor (PMID 27423937)
- 4'-methoxy-1-naphthylfenoterol promotes the reaction [the compound results in decreased positive regulation of cell population proliferation], in Pancreas, Cell Line, Tumor (PMID 27423937)
- 4'-methoxy-1-naphthylfenoterol promotes the reaction [the compound results in decreased positive regulation of cell population proliferation], in Neuroglia, Cell Line, Tumor (PMID 27423937)
- ABCC5 protein inhibits the reaction [the compound results in decreased positive regulation of cell population proliferation], in HEK293 Cells (PMID 15897250)
- AC 93253 promotes the reaction [the compound results in decreased positive regulation of cell population proliferation], in Melanocytes, Cell Line, Tumor (PMID 25912555)
- the compound promotes the reaction [polyphyllin I results in decreased positive regulation of cell population proliferation], in Myeloid Progenitor Cells, Cell Line, Tumor (PMID 26821882)
- the compound promotes the reaction [Resveratrol results in decreased positive regulation of cell population proliferation], in Mammary Glands, Human, Cell Line, Tumor (PMID 26969377)
- the compound results in decreased positive regulation of cell population proliferation, in Melanocytes, Cell Line, Tumor (PMID 25912555)
- the compound results in decreased positive regulation of cell population proliferation, in Bone and Bones, Cell Line, Tumor (PMID 22580740)
- the compound results in decreased positive regulation of cell population proliferation, in Mammary Glands, Human, Cell Line, Tumor (PMID 26969377, 27423937)
- the compound results in decreased positive regulation of cell population proliferation, in Pancreas, Cell Line, Tumor (PMID 27423937)
- the compound results in decreased positive regulation of cell population proliferation, in Neuroglia, Cell Line, Tumor (PMID 27423937)
- the compound results in decreased positive regulation of cell population proliferation, in HEK293 Cells (PMID 15897250)
- the compound results in decreased positive regulation of cell population proliferation, in Myeloid Progenitor Cells, Cell Line, Tumor (PMID 27807322)
- the compound results in decreased positive regulation of cell population proliferation, in Lung, Cell Line, Tumor (PMID 28191284)
- HMGB1 protein inhibits the reaction [the compound results in decreased positive regulation of cell population proliferation], in Myeloid Progenitor Cells, Cell Line, Tumor (PMID 27807322)
- RCHY1 protein inhibits the reaction [the compound results in decreased positive regulation of cell population proliferation], in Lung, Cell Line, Tumor (PMID 28191284)
- Resveratrol promotes the reaction [the compound results in decreased positive regulation of cell population proliferation], in Mammary Glands, Human, Cell Line, Tumor (PMID 26969377)
- [alisol B 23-acetate results in increased positive regulation of cellular response to drug] which results in increased susceptibility to the compound, in Hep G2 Cells, K562 Cells (PMID 15294447)
- [[alisol B 23-acetate results in increased positive regulation of cellular response to drug] which results in increased susceptibility to the compound] which results in increased abundance of and results in increased uptake of the compound, in Hep G2 Cells, K562 Cells (PMID 15294447)
- the compound results in increased positive regulation of cytosolic calcium ion concentration, in Mammary Glands, Human, Cell Line, Tumor (PMID 30543781)
- the compound results in decreased positive regulation of DNA biosynthetic process, in HL-60 Cells (PMID 25452174)
- the compound results in increased positive regulation of DNA damage response, signal transduction by p53 class mediator, in Pluripotent Stem Cells, Podocytes, Cell Line (PMID 38447685)
- the compound results in decreased positive regulation of ERK1 and ERK2 cascade, in Breast, Cell Line, Tumor (PMID 25856345)
- the compound results in decreased positive regulation of ERK1 and ERK2 cascade, in Hep G2 Cells (PMID 27806920)
- the compound results in increased positive regulation of estradiol secretion, in Granulosa Cells, Cell Line, Tumor (PMID 32505695)
- the compound results in increased positive regulation of exosomal secretion, in Brain, Cerebral Cortex, Endothelium, Vascular, Microvessels, Endothelial Cells, Cell Line (PMID 37820772)
- [the compound co-treated with piperlongumine] results in increased positive regulation of focal adhesion disassembly, in Prostate, Cell Line, Tumor (PMID 30611789)
- the compound results in increased positive regulation of hippo signaling, in HEK293 Cells (PMID 23671600)
- the compound results in increased positive regulation of iron ion import across plasma membrane, in Myocytes, Cardiac, Hybrid Cells (PMID 34648132)
- KCNQ1OT1 mRNA promotes the reaction [the compound results in increased positive regulation of iron ion import across plasma membrane], in Myocytes, Cardiac, Hybrid Cells (PMID 34648132)
- METTL14 protein promotes the reaction [the compound results in increased positive regulation of iron ion import across plasma membrane], in Myocytes, Cardiac, Hybrid Cells (PMID 34648132)
- MIR7-1 mRNA inhibits the reaction [the compound results in increased positive regulation of iron ion import across plasma membrane], in Myocytes, Cardiac, Hybrid Cells (PMID 34648132)
- TFRC protein inhibits the reaction [MIR7-1 mRNA inhibits the reaction [the compound results in increased positive regulation of iron ion import across plasma membrane]], in Myocytes, Cardiac, Hybrid Cells (PMID 34648132)
- the compound results in increased positive regulation of JNK cascade, in Breast, Cell Line, Tumor (PMID 25856345)
- 3-methyladenine inhibits the reaction [the compound results in increased positive regulation of lysosomal membrane permeability], in Human Umbilical Vein Endothelial Cells, Cells, Cultured (PMID 31226464)
- the compound results in increased positive regulation of lysosomal membrane permeability, in Human Umbilical Vein Endothelial Cells, Cells, Cultured (PMID 31226464)
- pepstatin inhibits the reaction [the compound results in increased positive regulation of lysosomal membrane permeability], in Human Umbilical Vein Endothelial Cells, Cells, Cultured (PMID 31226464)
- PQQ Cofactor inhibits the reaction [the compound results in increased positive regulation of lysosomal membrane permeability], in Human Umbilical Vein Endothelial Cells, Cells, Cultured (PMID 31226464)
- the compound results in increased positive regulation of mitochondrial depolarization, in Mammary Glands, Human, Cell Line, Tumor (PMID 30543781)
- the compound results in increased positive regulation of mitochondrial membrane permeability, in Mammary Glands, Human, Cell Line, Tumor (PMID 30543781)
- the compound results in increased positive regulation of mitophagy, in Myocytes, Cardiac, Mitochondria (PMID 37406984)
- NORAD promotes the reaction [the compound results in increased positive regulation of mitophagy], in Myocytes, Cardiac, Mitochondria (PMID 37406984)
- [3-amino-6-(4-(methylsulfonyl)phenyl)-N-phenylpyrazine-2-carboxamide co-treated with the compound] results in increased positive regulation of mitotic cell cycle, in Precursor Cells, B-Lymphoid, Cell Line, Tumor (PMID 34519926)
- [3-amino-6-(4-(methylsulfonyl)phenyl)-N-phenylpyrazine-2-carboxamide co-treated with the compound] results in increased positive regulation of mitotic cell cycle, in Precursor Cells, T-Lymphoid, Cell Line, Tumor (PMID 34519926)
- [the compound co-treated with Resveratrol] results in decreased positive regulation of mitotic cell cycle, in Mammary Glands, Human, Cell Line, Tumor (PMID 26969377)
- the compound results in decreased positive regulation of mitotic cell cycle, in Mammary Glands, Human, Cell Line, Tumor (PMID 26969377)
- [prexasertib co-treated with the compound] results in increased positive regulation of mitotic cell cycle, in Precursor Cells, B-Lymphoid, Cell Line, Tumor (PMID 34519926)
- [prexasertib co-treated with the compound] results in increased positive regulation of mitotic cell cycle, in Precursor Cells, T-Lymphoid, Cell Line, Tumor (PMID 34519926)
- the compound results in decreased positive regulation of mitotic nuclear division, in HT29 Cells (PMID 26320837)
- the compound results in increased positive regulation of NAD(P)H oxidase activity, in Lymphocytes, Cells, Cultured (PMID 25437709)
- [the compound co-treated with Resveratrol] results in decreased positive regulation of NF-kappaB transcription factor activity, in Mammary Glands, Human, Cell Line, Tumor (PMID 26969377)
- the compound results in increased positive regulation of NF-kappaB transcription factor activity, in MCF-7 Cells (PMID 9582369)
- SOD2 protein inhibits the reaction [the compound results in increased positive regulation of NF-kappaB transcription factor activity], in MCF-7 Cells (PMID 9582369)
- [Rosiglitazone co-treated with the compound] results in increased positive regulation of nitric oxide biosynthetic process, in Breast, Cell Line, Tumor (PMID 23964924)
- [the compound results in decreased response to doxorubicin] which results in increased positive regulation of oxidoreductase activity, in Intestine, Large, Cell Line, Tumor (PMID 31563593)
- [the compound results in decreased response to doxorubicin] which results in increased positive regulation of oxidoreductase activity, in Stomach, Cell Line, Tumor (PMID 31563593)
- [[the compound results in decreased response to doxorubicin] which results in increased positive regulation of oxidoreductase activity] which results in increased chemical synthesis of adriamycinol, in Intestine, Large, Cell Line, Tumor (PMID 31563593)
- [[the compound results in decreased response to doxorubicin] which results in increased positive regulation of oxidoreductase activity] which results in increased chemical synthesis of adriamycinol, in Stomach, Cell Line, Tumor (PMID 31563593)
- [[the compound results in decreased response to doxorubicin] which results in increased positive regulation of oxidoreductase activity] which results in increased reduction of the compound, in Intestine, Large, Cell Line, Tumor (PMID 31563593)
- [[the compound results in decreased response to doxorubicin] which results in increased positive regulation of oxidoreductase activity] which results in increased reduction of the compound, in Stomach, Cell Line, Tumor (PMID 31563593)
- the compound results in increased positive regulation of p38MAPK cascade, in Breast, Cell Line, Tumor (PMID 25856345)
- Celecoxib inhibits the reaction [the compound results in increased positive regulation of prostaglandin secretion], in HL-60 Cells (PMID 25687049)
- Celecoxib inhibits the reaction [[the compound results in increased positive regulation of prostaglandin secretion] which results in increased secretion of Dinoprostone], in HL-60 Cells (PMID 25687049)
- the compound results in increased positive regulation of prostaglandin secretion, in HL-60 Cells (PMID 25687049)
- [the compound results in increased positive regulation of prostaglandin secretion] which results in increased secretion of Dinoprostone, in HL-60 Cells (PMID 25687049)
- Quercetin inhibits the reaction [the compound results in increased positive regulation of prostaglandin secretion], in HL-60 Cells (PMID 25687049)
- Quercetin inhibits the reaction [[the compound results in increased positive regulation of prostaglandin secretion] which results in increased secretion of Dinoprostone], in HL-60 Cells (PMID 25687049)
- the compound analog results in increased positive regulation of proteasomal protein catabolic process, in Ovary, Cell Line, Tumor (PMID 29066354)
- [the compound results in decreased response to doxorubicin] which results in increased positive regulation of proteasomal protein catabolic process, in Intestine, Large, Cell Line, Tumor (PMID 31563593)
- the compound results in increased positive regulation of proteasomal protein catabolic process, in Ovary, Cell Line, Tumor (PMID 29066354)
- the compound results in increased positive regulation of proteasomal protein catabolic process, in Hep G2 Cells (PMID 29066354)
- the compound results in decreased positive regulation of protein import into nucleus, in Pluripotent Stem Cells, Cells, Cultured (PMID 24154490)
- the compound results in increased positive regulation of protein kinase B signaling, in Breast, Cell Line, Tumor (PMID 25856345)
- [the compound results in decreased response to doxorubicin] which results in increased positive regulation of protein serine/threonine kinase activity, in Intestine, Large, Cell Line, Tumor (PMID 31563593)
- the compound results in increased positive regulation of protein serine/threonine kinase activity, in Intestine, Large, Cell Line, Tumor (PMID 31563593)
- 1,2-Dihydroxybenzene-3,5-Disulfonic Acid Disodium Salt inhibits the reaction [the compound results in increased positive regulation of reactive oxygen species biosynthetic process], in Lung, Epithelial Cells, Cell Line, Tumor (PMID 26607004)
- 1,2-Dihydroxybenzene-3,5-Disulfonic Acid Disodium Salt inhibits the reaction [the compound results in increased positive regulation of reactive oxygen species biosynthetic process], in Hep G2 Cells (PMID 26607004)
- Acetylcysteine inhibits the reaction [the compound results in increased positive regulation of reactive oxygen species biosynthetic process], in Human Umbilical Vein Endothelial Cells (PMID 31066085)
- Carvedilol inhibits the reaction [the compound results in increased positive regulation of reactive oxygen species biosynthetic process], in Human Umbilical Vein Endothelial Cells (PMID 31066085)
- the compound results in increased positive regulation of reactive oxygen species biosynthetic process, in Breast, Cell Line, Tumor (PMID 23964924)
- the compound results in increased positive regulation of reactive oxygen species biosynthetic process, in Lung, Epithelial Cells, Cell Line, Tumor (PMID 26607004)
- the compound results in increased positive regulation of reactive oxygen species biosynthetic process, in Hep G2 Cells (PMID 26607004)
- the compound results in increased positive regulation of reactive oxygen species biosynthetic process, in Mammary Glands, Human, Cell Line, Tumor (PMID 30543781)
- the compound results in increased positive regulation of reactive oxygen species biosynthetic process, in Human Umbilical Vein Endothelial Cells (PMID 31066085)
- the compound results in increased positive regulation of reactive oxygen species biosynthetic process, in Myocytes, Cardiac, Mitochondria (PMID 37406984)
- Metoprolol inhibits the reaction [the compound results in increased positive regulation of reactive oxygen species biosynthetic process], in Human Umbilical Vein Endothelial Cells (PMID 31066085)
- NORAD inhibits the reaction [the compound results in increased positive regulation of reactive oxygen species biosynthetic process], in Myocytes, Cardiac, Mitochondria (PMID 37406984)
- PUM2 protein promotes the reaction [the compound results in increased positive regulation of reactive oxygen species biosynthetic process], in Myocytes, Cardiac (PMID 37406984)
- Rosiglitazone promotes the reaction [the compound results in increased positive regulation of reactive oxygen species biosynthetic process], in Breast, Cell Line, Tumor (PMID 23964924)
- SOD2 protein inhibits the reaction [Rosiglitazone promotes the reaction [the compound results in increased positive regulation of reactive oxygen species biosynthetic process]], in Breast, Cell Line, Tumor (PMID 23964924)
- [[TF protein binds to Polylactic Acid-Polyglycolic Acid Copolymer] co-treated with [Poloxamer co-treated with the compound]] results in increased positive regulation of reactive oxygen species biosynthetic process, in Cell Line, Tumor (PMID 33984456)
- 3-methyladenine inhibits the reaction [the compound results in increased positive regulation of release of cytochrome c from mitochondria], in Human Umbilical Vein Endothelial Cells, Cells, Cultured (PMID 31226464)
- [the compound results in decreased response to doxorubicin] inhibits the reaction [the compound results in increased positive regulation of release of cytochrome c from mitochondria], in Intestine, Large, Cell Line, Tumor (PMID 31563593)
- the compound results in increased positive regulation of release of cytochrome c from mitochondria, in Human Umbilical Vein Endothelial Cells, Cells, Cultured (PMID 31226464)
- the compound results in increased positive regulation of release of cytochrome c from mitochondria, in Intestine, Large, Cell Line, Tumor (PMID 31563593)
- pepstatin inhibits the reaction [the compound results in increased positive regulation of release of cytochrome c from mitochondria], in Human Umbilical Vein Endothelial Cells, Cells, Cultured (PMID 31226464)
- PQQ Cofactor inhibits the reaction [the compound results in increased positive regulation of release of cytochrome c from mitochondria], in Human Umbilical Vein Endothelial Cells, Cells, Cultured (PMID 31226464)
- 1,2-Dihydroxybenzene-3,5-Disulfonic Acid Disodium Salt inhibits the reaction [[Rosiglitazone co-treated with the compound] results in increased positive regulation of superoxide anion generation], in Breast, Cell Line, Tumor (PMID 23964924)
- Acetylcysteine inhibits the reaction [[Rosiglitazone co-treated with the compound] results in increased positive regulation of superoxide anion generation], in Breast, Cell Line, Tumor (PMID 23964924)
- the compound results in increased positive regulation of superoxide anion generation, in Lymphocytes, Cells, Cultured (PMID 25437709)
- [Rosiglitazone co-treated with the compound] results in increased positive regulation of superoxide anion generation, in Breast, Cell Line, Tumor (PMID 23964924)
- the compound results in increased positive regulation of superoxide dismutase activity, in Lymphocytes, Cells, Cultured (PMID 25437709)
- the compound affects protein import into nucleus, in A549 Cells (PMID 26025680)
- [the compound affects protein import into nucleus] which results in decreased transport of KDM8 protein, in A549 Cells (PMID 26025680)
- [the compound affects protein import into nucleus] which results in increased transport of TP53 protein, in A549 Cells (PMID 26025680)
- 3-methyladenine inhibits the reaction [the compound results in increased protein lipidation], in Myocytes, Cardiac, Cell Line (PMID 37062353)
- the compound results in increased protein lipidation, in Myocytes, Cardiac, Cell Line (PMID 37062353)
- Acetylcysteine inhibits the reaction [the compound results in increased protein lipidation involved in autophagosome assembly], in Intestine, Large, Cell Line, Tumor (PMID 31563593)
- AKR1B10 protein inhibits the reaction [the compound results in increased protein lipidation involved in autophagosome assembly], in Intestine, Large, Cell Line, Tumor (PMID 31563593)
- AKR1C3 protein inhibits the reaction [the compound results in increased protein lipidation involved in autophagosome assembly], in Intestine, Large, Cell Line, Tumor (PMID 31563593)
- [the compound results in decreased response to doxorubicin] inhibits the reaction [the compound results in increased protein lipidation involved in autophagosome assembly], in Intestine, Large, Cell Line, Tumor (PMID 31563593)
- [the compound results in decreased response to doxorubicin] inhibits the reaction [the compound results in increased protein lipidation involved in autophagosome assembly], in Stomach, Cell Line, Tumor (PMID 31563593)
- [the compound results in decreased response to doxorubicin] which results in increased protein lipidation involved in autophagosome assembly, in Intestine, Large, Cell Line, Tumor (PMID 31563593)
- [the compound results in decreased response to doxorubicin] which results in increased protein lipidation involved in autophagosome assembly, in Stomach, Cell Line, Tumor (PMID 31563593)
- the compound results in increased protein lipidation involved in autophagosome assembly, in Human Umbilical Vein Endothelial Cells, Cells, Cultured (PMID 31226464)
- the compound results in increased protein lipidation involved in autophagosome assembly, in Intestine, Large, Cell Line, Tumor (PMID 31563593)
- the compound results in increased protein lipidation involved in autophagosome assembly, in Stomach, Cell Line, Tumor (PMID 31563593)
- the compound results in increased protein lipidation involved in autophagosome assembly, in MCF-7 Cells (PMID 31563593)
- the compound results in increased protein lipidation involved in autophagosome assembly, in HEK293 Cells (PMID 31563593)
- Oleanolic Acid promotes the reaction [the compound results in increased protein lipidation involved in autophagosome assembly], in Intestine, Large, Cell Line, Tumor (PMID 31563593)
- PQQ Cofactor inhibits the reaction [the compound results in increased protein lipidation involved in autophagosome assembly], in Human Umbilical Vein Endothelial Cells, Cells, Cultured (PMID 31226464)
- sulforaphane inhibits the reaction [the compound results in increased protein lipidation involved in autophagosome assembly], in Intestine, Large, Cell Line, Tumor (PMID 31563593)
- tolfenamic acid promotes the reaction [the compound results in increased protein lipidation involved in autophagosome assembly], in Intestine, Large, Cell Line, Tumor (PMID 31563593)
- the compound affects protein phosphorylation, in A549 Cells (PMID 38367682)
- VRK1 protein affects the reaction [the compound affects protein phosphorylation], in A549 Cells (PMID 38367682)
- BAG2 protein inhibits the reaction [the compound inhibits the reaction [Carbonyl Cyanide m-Chlorophenyl Hydrazone results in increased protein ubiquitination]], in Myocytes, Cardiac, Cell Line, Transformed (PMID 39442788)
- the compound inhibits the reaction [Carbonyl Cyanide m-Chlorophenyl Hydrazone results in increased protein ubiquitination], in Myocytes, Cardiac, Cell Line, Transformed (PMID 39442788)
- 1,2-Dihydroxybenzene-3,5-Disulfonic Acid Disodium Salt inhibits the reaction [the compound results in increased reactive nitrogen species metabolic process], in Lung, Epithelial Cells, Cell Line, Tumor (PMID 26607004)
- 1,2-Dihydroxybenzene-3,5-Disulfonic Acid Disodium Salt inhibits the reaction [the compound results in increased reactive nitrogen species metabolic process], in Hep G2 Cells (PMID 26607004)
- the compound results in increased reactive nitrogen species metabolic process, in Lung, Epithelial Cells, Cell Line, Tumor (PMID 26607004)
- the compound results in increased reactive nitrogen species metabolic process, in Hep G2 Cells (PMID 26607004)
- 3-(2,4-dichloro-5-methoxyphenyl)-2-sulfanyl-4(3H)-quinazolinone inhibits the reaction [the compound results in increased reactive oxygen species biosynthetic process], in Heart Ventricles, Myocytes, Cardiac, Cell Line, Mitochondria (PMID 29729358)
- the compound affects reactive oxygen species biosynthetic process, in Myocytes, Cardiac, Cell Line (PMID 28456571)
- the compound results in increased reactive oxygen species biosynthetic process, in Heart Ventricles, Myocytes, Cardiac, Cell Line, Mitochondria (PMID 29729358)
- the compound results in increased reactive oxygen species biosynthetic process, in Stomach, Cell Line, Tumor (PMID 30840857)
- Erythropoietin inhibits the reaction [the compound results in increased reactive oxygen species biosynthetic process], in Myocytes, Cardiac, Cell Line, Mitochondria (PMID 28456571)
- MitoTEMPO inhibits the reaction [the compound results in increased reactive oxygen species biosynthetic process], in Heart Ventricles, Myocytes, Cardiac, Cell Line, Mitochondria (PMID 29729358)
- 4-methyl-7,8-dihydroxycoumarin inhibits the reaction [[the compound affects reactive oxygen species metabolic process] which results in increased abundance of Reactive Oxygen Species], in MCF-7 Cells, Intracellular Space (PMID 18164200)
- Acetylcysteine inhibits the reaction [the compound results in increased reactive oxygen species metabolic process], in MCF-7 Cells (PMID 22927544)
- BAG2 protein inhibits the reaction [[the compound results in increased reactive oxygen species metabolic process] which results in increased abundance of Reactive Oxygen Species], in Myocytes, Cardiac, Cell Line, Transformed, Mitochondria (PMID 39442788)
- cibinetide inhibits the reaction [[the compound affects reactive oxygen species metabolic process] which results in increased abundance of Reactive Oxygen Species], in Hep G2 Cells (PMID 32335150)
- cibinetide inhibits the reaction [[the compound affects reactive oxygen species metabolic process] which results in increased abundance of Reactive Oxygen Species], in Gingiva, Fibroblasts, Cell Line (PMID 32335150)
- the compound affects reactive oxygen species metabolic process, in Hep G2 Cells, Intracellular Space (PMID 32335150)
- the compound affects reactive oxygen species metabolic process, in Gingiva, Fibroblasts, Cell Line, Intracellular Space (PMID 32335150)
- the compound affects reactive oxygen species metabolic process, in MCF-7 Cells (PMID 33775688)
- the compound affects reactive oxygen species metabolic process, in Thyroid Gland, Cell Line, Tumor, Intracellular Space (PMID 33331091)
- the compound affects reactive oxygen species metabolic process, in Breast, Cell Line, Tumor, Intracellular Space (PMID 34783124)
- the compound affects reactive oxygen species metabolic process, in Breast, Epithelial Cells, Cell Line, Intracellular Space (PMID 34783124)
- the compound affects reactive oxygen species metabolic process, in A549 Cells, Intracellular Space (PMID 35478211)
- the compound affects reactive oxygen species metabolic process, in MCF-7 Cells, Intracellular Space (PMID 18164200)
- [the compound affects reactive oxygen species metabolic process] which results in increased abundance of Reactive Oxygen Species, in Hep G2 Cells (PMID 32335150)
- [the compound affects reactive oxygen species metabolic process] which results in increased abundance of Reactive Oxygen Species, in Gingiva, Fibroblasts, Cell Line (PMID 32335150)
- [the compound affects reactive oxygen species metabolic process] which results in increased abundance of Reactive Oxygen Species, in MCF-7 Cells (PMID 33775688)
- [the compound affects reactive oxygen species metabolic process] which results in increased abundance of Reactive Oxygen Species, in Thyroid Gland, Cell Line, Tumor, Intracellular Space (PMID 33331091)
- [the compound affects reactive oxygen species metabolic process] which results in increased abundance of Reactive Oxygen Species, in Breast, Cell Line, Tumor, Intracellular Space (PMID 34783124)
- [the compound affects reactive oxygen species metabolic process] which results in increased abundance of Reactive Oxygen Species, in Breast, Epithelial Cells, Cell Line, Intracellular Space (PMID 34783124)
- [the compound affects reactive oxygen species metabolic process] which results in increased abundance of Reactive Oxygen Species, in A549 Cells, Intracellular Space (PMID 35478211)
- [the compound affects reactive oxygen species metabolic process] which results in increased abundance of Reactive Oxygen Species, in MCF-7 Cells, Intracellular Space (PMID 18164200)
- the compound affects the reaction [[gambogic acid affects the reaction [ABCB1 protein affects the susceptibility to the compound]] which affects reactive oxygen species metabolic process], in MCF-7 Cells (PMID 25824409)
- [the compound co-treated with Bortezomib] affects reactive oxygen species metabolic process, in Breast, Cell Line, Tumor (PMID 33775688)
- [[the compound co-treated with Bortezomib] affects reactive oxygen species metabolic process] which results in increased abundance of Reactive Oxygen Species, in Breast, Cell Line, Tumor (PMID 33775688)
- the compound promotes the reaction [[ginsenoside Rg1 affects reactive oxygen species metabolic process] which results in increased abundance of Reactive Oxygen Species], in Breast, Cell Line, Tumor, Intracellular Space (PMID 34783124)
- the compound promotes the reaction [[ginsenoside Rg1 affects reactive oxygen species metabolic process] which results in increased abundance of Reactive Oxygen Species], in Breast, Epithelial Cells, Cell Line, Intracellular Space (PMID 34783124)
- the compound results in increased reactive oxygen species metabolic process, in MCF-7 Cells (PMID 22927544)

Compound: Doxorubicin (MeSH D004317)
